Curated chemical-gene interactions, Comparative Toxicogenomics Database
Organism: organism not stated

Interactions in context:
- the compound inhibits the reaction [ACHE protein results in increased hydrolysis of acetylthiocholine iodide] (PMID 20466535)

Compound: dimethoxon (MeSH C002302)
